Pathway: peptidyl-diphthamide biosynthesis
Organism: Methanothermobacter thermautotrophicus (strain ATCC 29096 / DSM 1053 / JCM 10044 / NBRC 100330 / Delta H) (Methanobacterium thermoautotrophicum)

Class: Protein modification

Member: Diphthine synthase, gene dphB (MTH_1874), UniProt O27902, EC 2.1.1.98
  2-[(3S)-amino-3-carboxypropyl]-L-histidyl-[translation elongation factor 2] + 3 S-adenosyl-L-methionine = diphthine-[translation elongation factor 2] + 3 S-adenosyl-L-homocysteine + 3 H(+) [RHEA:36415]
  Evidence for the pathway: by sequence model
